glutamate-1-semialdehyde 2,1-aminomutase
Rhea reaction RHEA:14265 (part 1 of 3)

Enzyme classification: EC 5.4.3.8, glutamate-1-semialdehyde 2,1-aminomutase
Equation: (S)-4-amino-5-oxopentanoate = 5-aminolevulinate
Participants:
- (S)-4-amino-5-oxopentanoate [(S)-4-amino-5-oxopentanoic acid zwitterion]: CHEBI:57501; formula C5H9NO3, charge 0; SMILES [NH3+][C@H](C=O)CCC(=O)[O-]
- 5-aminolevulinate [5-ammoniolevulinate]: CHEBI:356416; formula C5H9NO3, charge 0; SMILES [NH3+]CC(=O)CCC(=O)[O-]
Reaction SMILES (left to right): [H]C(=O)[C@@H]([NH3+])CCC(=O)[O-]>>[NH3+]CC(=O)CCC(=O)[O-]
Status: approved, chemically balanced.
Gene Ontology function: GO:0042286 glutamate-1-semialdehyde 2,1-aminomutase activity
Cross-references: EcoCyc GSAAMINOTRANS-RXN; MetaCyc GSAAMINOTRANS-RXN; M-CSA M0195; KEGG R02272

Enzymes curated in Swiss-Prot (674 proteins, 615 organisms):
- Arabidopsis thaliana (Mouse-ear cress): GSA1, Glutamate-1-semialdehyde 2,1-aminomutase 1, chloroplastic (P42799; experimental; PMID:7908550); GSA2, Glutamate-1-semialdehyde 2,1-aminomutase 2, chloroplastic (Q42522; by similarity)
- Escherichia coli (strain K12): hemL, Glutamate-1-semialdehyde 2,1-aminomutase (P23893; physiological direction left-to-right; experimental; PMID:1643048, PMID:2045363)
- Saccharolobus solfataricus (strain ATCC 35092 / DSM 1617 / JCM 11322 / P2) (Sulfolobus solfataricus): hemL, Glutamate-1-semialdehyde 2,1-aminomutase (Q980U5; experimental; PMID:8973563)
- Acaryochloris marina (strain MBIC 11017): hemL, Glutamate-1-semialdehyde 2,1-aminomutase (B0CC57; by sequence model)
- Acetivibrio thermocellus (strain ATCC 27405 / DSM 1237 / JCM 9322 / NBRC 103400 / NCIMB 10682 / NRRL B-4536 / VPI 7372) (Clostridium thermocellum): hemL, Glutamate-1-semialdehyde 2,1-aminomutase (A3DIF3; by sequence model)
- Acidithiobacillus ferrooxidans (strain ATCC 23270 / DSM 14882 / CIP 104768 / NCIMB 8455) (Ferrobacillus ferrooxidans (strain ATCC 23270)): hemL, Glutamate-1-semialdehyde 2,1-aminomutase (B7JBI1; by sequence model)
- Acidithiobacillus ferrooxidans (strain ATCC 53993 / BNL-5-31) (Leptospirillum ferrooxidans (ATCC 53993)): hemL, Glutamate-1-semialdehyde 2,1-aminomutase (B5ERN9; by sequence model)
- Acidobacterium capsulatum (strain ATCC 51196 / DSM 11244 / BCRC 80197 / JCM 7670 / NBRC 15755 / NCIMB 13165 / 161): hemL, Glutamate-1-semialdehyde 2,1-aminomutase (C1F911; by sequence model)
- Acidothermus cellulolyticus (strain ATCC 43068 / DSM 8971 / 11B): hemL, Glutamate-1-semialdehyde 2,1-aminomutase (A0LRE5; by sequence model)
- Acidovorax ebreus (strain TPSY) (Diaphorobacter sp. (strain TPSY)): hemL, Glutamate-1-semialdehyde 2,1-aminomutase (B9MF68; by sequence model)
- Acidovorax sp. (strain JS42): hemL, Glutamate-1-semialdehyde 2,1-aminomutase (A1WBR8; by sequence model)
- Acinetobacter baumannii (strain AB0057): hemL, Glutamate-1-semialdehyde 2,1-aminomutase (B7I4N4; by sequence model)
- Acinetobacter baumannii (strain AB307-0294): hemL, Glutamate-1-semialdehyde 2,1-aminomutase (B7GYZ5; by sequence model)
- Acinetobacter baumannii (strain ACICU): hemL, Glutamate-1-semialdehyde 2,1-aminomutase (B2HW19; by sequence model)
- Acinetobacter baumannii (strain ATCC 17978 / DSM 105126 / CIP 53.77 / LMG 1025 / NCDC KC755 / 5377): hemL, Glutamate-1-semialdehyde 2,1-aminomutase (A3M7I8; by sequence model)
- Acinetobacter baumannii (strain AYE): hemL, Glutamate-1-semialdehyde 2,1-aminomutase (B0VCN6; by sequence model)
- Acinetobacter baumannii (strain SDF): hemL, Glutamate-1-semialdehyde 2,1-aminomutase (B0VU92; by sequence model)
- Acinetobacter baylyi (strain ATCC 33305 / BD413 / ADP1): hemL, Glutamate-1-semialdehyde 2,1-aminomutase (Q6FCY1; by sequence model)
- Actinobacillus pleuropneumoniae serotype 3 (strain JL03): hemL, Glutamate-1-semialdehyde 2,1-aminomutase (B0BRF0; by sequence model)
- Actinobacillus pleuropneumoniae serotype 5b (strain L20): hemL, Glutamate-1-semialdehyde 2,1-aminomutase (A3N2K3; by sequence model)
- Actinobacillus pleuropneumoniae serotype 7 (strain AP76): hemL, Glutamate-1-semialdehyde 2,1-aminomutase (B3GYN8; by sequence model)
- Actinobacillus succinogenes (strain ATCC 55618 / DSM 22257 / CCUG 43843 / 130Z): hemL, Glutamate-1-semialdehyde 2,1-aminomutase (A6VQ66; by sequence model)
- Aeromonas hydrophila subsp. hydrophila (strain ATCC 7966 / DSM 30187 / BCRC 13018 / CCUG 14551 / JCM 1027 / KCTC 2358 / NCIMB 9240 / NCTC 8049): hemL, Glutamate-1-semialdehyde 2,1-aminomutase (A0KNY9; by sequence model)
- Aeromonas salmonicida (strain A449): hemL, Glutamate-1-semialdehyde 2,1-aminomutase (A4SJ79; by sequence model)
- Aeropyrum pernix (strain ATCC 700893 / DSM 11879 / JCM 9820 / NBRC 100138 / K1): hemL, Glutamate-1-semialdehyde 2,1-aminomutase (Q9Y9I9)
- Akkermansia muciniphila (strain ATCC BAA-835 / DSM 22959 / JCM 33894 / BCRC 81048 / CCUG 64013 / CIP 107961 / Muc): hemL, Glutamate-1-semialdehyde 2,1-aminomutase (B2UNE3; by sequence model)
- Albidiferax ferrireducens (strain ATCC BAA-621 / DSM 15236 / T118) (Rhodoferax ferrireducens): hemL, Glutamate-1-semialdehyde 2,1-aminomutase (Q21YQ0; by sequence model)
- Alcanivorax borkumensis (strain ATCC 700651 / DSM 11573 / NCIMB 13689 / SK2): hemL, Glutamate-1-semialdehyde 2,1-aminomutase (Q0VSP6; by sequence model)
- Aliarcobacter butzleri (strain RM4018) (Arcobacter butzleri): hemL, Glutamate-1-semialdehyde 2,1-aminomutase (A8ETJ2; by sequence model)
- Aliivibrio fischeri (strain ATCC 700601 / ES114) (Vibrio fischeri): hemL, Glutamate-1-semialdehyde 2,1-aminomutase (Q5E2W6; by sequence model)
- Aliivibrio fischeri (strain MJ11) (Vibrio fischeri): hemL, Glutamate-1-semialdehyde 2,1-aminomutase (B5FAL8; by sequence model)
- Aliivibrio salmonicida (strain LFI1238) (Vibrio salmonicida (strain LFI1238)): hemL, Glutamate-1-semialdehyde 2,1-aminomutase (B6EL04; by sequence model)
- Alkalilimnicola ehrlichii (strain ATCC BAA-1101 / DSM 17681 / MLHE-1): hemL, Glutamate-1-semialdehyde 2,1-aminomutase (Q0AAH7; by sequence model)
- Alkaliphilus metalliredigens (strain QYMF): hemL, Glutamate-1-semialdehyde 2,1-aminomutase (A6TJD8; by sequence model)
- Alkaliphilus oremlandii (strain OhILAs) (Clostridium oremlandii (strain OhILAs)): hemL, Glutamate-1-semialdehyde 2,1-aminomutase (A8MGY8; by sequence model)
- Alteromonas mediterranea (strain DSM 17117 / CIP 110805 / LMG 28347 / Deep ecotype): hemL, Glutamate-1-semialdehyde 2,1-aminomutase (B4S0D0; by sequence model)
- Anaeromyxobacter dehalogenans (strain 2CP-C): hemL, Glutamate-1-semialdehyde 2,1-aminomutase (Q2IHP8; by sequence model)
- Anaeromyxobacter dehalogenans (strain ATCC BAA-258 / DSM 21875 / 2CP-1): hemL, Glutamate-1-semialdehyde 2,1-aminomutase (B8JCU6; by sequence model)
- Anaeromyxobacter sp. (strain Fw109-5): hemL, Glutamate-1-semialdehyde 2,1-aminomutase (A7HIX3; by sequence model)
- Anaeromyxobacter sp. (strain K): hemL, Glutamate-1-semialdehyde 2,1-aminomutase (B4UKE6; by sequence model)
- Anoxybacillus flavithermus (strain DSM 21510 / WK1): hemL2, Glutamate-1-semialdehyde 2,1-aminomutase 2 (B7GH35; by sequence model); hemL1, Glutamate-1-semialdehyde 2,1-aminomutase 1 (B7GIK0; by sequence model)
- Aquifex aeolicus (strain VF5): hemL, Glutamate-1-semialdehyde 2,1-aminomutase (O66998)
- Archaeoglobus fulgidus (strain ATCC 49558 / DSM 4304 / JCM 9628 / NBRC 100126 / VC-16): hemL, Glutamate-1-semialdehyde 2,1-aminomutase (O29027)
- Aromatoleum aromaticum (strain DSM 19018 / LMG 30748 / EbN1) (Azoarcus sp. (strain EbN1)): hemL, Glutamate-1-semialdehyde 2,1-aminomutase (Q5P6J6; by sequence model)
- Arthrobacter sp. (strain FB24): hemL, Glutamate-1-semialdehyde 2,1-aminomutase (A0JYM2; by sequence model)
- Azoarcus olearius: hemL, Glutamate-1-semialdehyde 2,1-aminomutase (A1KB59; by sequence model)
- Azotobacter vinelandii (strain DJ / ATCC BAA-1303): hemL, Glutamate-1-semialdehyde 2,1-aminomutase (C1DMY5; by sequence model)
- Bacillus anthracis: hemL2, Glutamate-1-semialdehyde 2,1-aminomutase 2 (Q81LD0; by sequence model); hemL1, Glutamate-1-semialdehyde 2,1-aminomutase 1 (Q81YV0; by sequence model)
- Bacillus anthracis (strain A0248): hemL2, Glutamate-1-semialdehyde 2,1-aminomutase 2 (C3P9E6; by sequence model); hemL1, Glutamate-1-semialdehyde 2,1-aminomutase 1 (C3PCZ3; by sequence model)
- Bacillus anthracis (strain CDC 684 / NRRL 3495): hemL2, Glutamate-1-semialdehyde 2,1-aminomutase 2 (C3L6Z2; by sequence model); hemL1, Glutamate-1-semialdehyde 2,1-aminomutase 1 (C3LHA0; by sequence model)
- Bacillus cereus (strain 03BB102): hemL2, Glutamate-1-semialdehyde 2,1-aminomutase 2 (C1ETQ7; by sequence model); hemL1, Glutamate-1-semialdehyde 2,1-aminomutase 1 (C1EWG6; by sequence model)
- Bacillus cereus (strain AH187): hemL2, Glutamate-1-semialdehyde 2,1-aminomutase 2 (B7HQM1; by sequence model); hemL1, Glutamate-1-semialdehyde 2,1-aminomutase 1 (B7HU66; by sequence model)
- Bacillus cereus (strain AH820): hemL1, Glutamate-1-semialdehyde 2,1-aminomutase 1 (B7JNG6; by sequence model); hemL2, Glutamate-1-semialdehyde 2,1-aminomutase 2 (B7JQ54; by sequence model)
- Bacillus cereus (strain ATCC 10987 / NRS 248): hemL2, Glutamate-1-semialdehyde 2,1-aminomutase 2 (Q72ZW5; by sequence model); hemL1, Glutamate-1-semialdehyde 2,1-aminomutase 1 (Q73DX4; by sequence model)
- Bacillus cereus (strain ATCC 14579 / DSM 31 / CCUG 7414 / JCM 2152 / NBRC 15305 / NCIMB 9373 / NCTC 2599 / NRRL B-3711): hemL2, Glutamate-1-semialdehyde 2,1-aminomutase 2 (Q817R3; by sequence model); hemL1, Glutamate-1-semialdehyde 2,1-aminomutase 1 (Q81I85; by sequence model)
- Bacillus cereus (strain B4264): hemL1, Glutamate-1-semialdehyde 2,1-aminomutase 1 (B7H9S6; by sequence model); hemL2, Glutamate-1-semialdehyde 2,1-aminomutase 2 (B7HE93; by sequence model)
- Bacillus cereus (strain G9842): hemL1, Glutamate-1-semialdehyde 2,1-aminomutase 1 (B7IIX2; by sequence model); hemL2, Glutamate-1-semialdehyde 2,1-aminomutase 2 (B7IW22; by sequence model)
- Bacillus cereus (strain Q1): hemL2, Glutamate-1-semialdehyde 2,1-aminomutase 2 (B9IZ36; by sequence model); hemL1, Glutamate-1-semialdehyde 2,1-aminomutase 1 (B9J3N2; by sequence model)
- Bacillus cereus (strain ZK / E33L): hemL2, Glutamate-1-semialdehyde 2,1-aminomutase 2 (Q633Y3; by sequence model); hemL1, Glutamate-1-semialdehyde 2,1-aminomutase 1 (Q63GB4; by sequence model)
- Bacillus cytotoxicus (strain DSM 22905 / CIP 110041 / 391-98 / NVH 391-98): hemL1, Glutamate-1-semialdehyde 2,1-aminomutase 1 (A7GL00; by sequence model); hemL2, Glutamate-1-semialdehyde 2,1-aminomutase 2 (A7GTE2; by sequence model)
- Bacillus licheniformis (strain ATCC 14580 / DSM 13 / JCM 2505 / CCUG 7422 / NBRC 12200 / NCIMB 9375 / NCTC 10341 / NRRL NRS-1264 / Gibson 46): hemL2, Glutamate-1-semialdehyde 2,1-aminomutase 2 (Q65GK4; by sequence model); hemL1, Glutamate-1-semialdehyde 2,1-aminomutase 1 (Q65M82; by sequence model)
- Bacillus mycoides (strain KBAB4) (Bacillus weihenstephanensis): hemL2, Glutamate-1-semialdehyde 2,1-aminomutase 2 (A9VIT5; by sequence model); hemL1, Glutamate-1-semialdehyde 2,1-aminomutase 1 (A9VSS7; by sequence model)
- Bacillus pumilus (strain SAFR-032): hemL1, Glutamate-1-semialdehyde 2,1-aminomutase 1 (A8FB92; by sequence model); hemL2, Glutamate-1-semialdehyde 2,1-aminomutase 2 (A8FFU9; by sequence model)
- Bacillus subtilis (strain 168): hemL, Glutamate-1-semialdehyde 2,1-aminomutase (P30949); gsaB, Glutamate-1-semialdehyde 2,1-aminomutase 2 (P71084)
- Bacillus thuringiensis (strain Al Hakam): hemL1, Glutamate-1-semialdehyde 2,1-aminomutase 1 (A0R9G6; by sequence model); hemL2, Glutamate-1-semialdehyde 2,1-aminomutase 2 (A0RJ78; by sequence model)
- Bacillus thuringiensis subsp. konkukian (strain 97-27): hemL2, Glutamate-1-semialdehyde 2,1-aminomutase 2 (Q6HD65; by sequence model); hemL1, Glutamate-1-semialdehyde 2,1-aminomutase 1 (Q6HNS8; by sequence model)
- Bacillus velezensis (strain DSM 23117 / BGSC 10A6 / LMG 26770 / FZB42) (Bacillus amyloliquefaciens subsp. plantarum): hemL1, Glutamate-1-semialdehyde 2,1-aminomutase 1 (A7Z2N8; by sequence model); hemL2, Glutamate-1-semialdehyde 2,1-aminomutase 2 (A7Z7A2; by sequence model)
- Bdellovibrio bacteriovorus (strain ATCC 15356 / DSM 50701 / NCIMB 9529 / HD100): hemL, Glutamate-1-semialdehyde 2,1-aminomutase (Q6MHT9; by sequence model)
- Bordetella avium (strain 197N): hemL, Glutamate-1-semialdehyde 2,1-aminomutase (Q2KUS4; by sequence model)
- Bordetella bronchiseptica (strain ATCC BAA-588 / NCTC 13252 / RB50) (Alcaligenes bronchisepticus): hemL, Glutamate-1-semialdehyde 2,1-aminomutase (Q7WF71; by sequence model)
- Bordetella parapertussis (strain 12822 / ATCC BAA-587 / NCTC 13253): hemL, Glutamate-1-semialdehyde 2,1-aminomutase (Q7W3U1; by sequence model)
- Bordetella pertussis (strain Tohama I / ATCC BAA-589 / NCTC 13251): hemL, Glutamate-1-semialdehyde 2,1-aminomutase (Q7W050; by sequence model)
- Bordetella petrii (strain ATCC BAA-461 / DSM 12804 / CCUG 43448 / CIP 107267 / Se-1111R): hemL, Glutamate-1-semialdehyde 2,1-aminomutase (A9I1R3; by sequence model)
- Brassica napus (Rape): GSA, Glutamate-1-semialdehyde 2,1-aminomutase, chloroplastic (Q85WB7)
- Brevibacillus brevis (strain 47 / JCM 6285 / NBRC 100599): hemL1, Glutamate-1-semialdehyde 2,1-aminomutase 1 (C0Z671; by sequence model); hemL2, Glutamate-1-semialdehyde 2,1-aminomutase 2 (C0ZAH4; by sequence model)
- Burkholderia ambifaria (strain ATCC BAA-244 / DSM 16087 / CCUG 44356 / LMG 19182 / AMMD) (Burkholderia cepacia (strain AMMD)): hemL, Glutamate-1-semialdehyde 2,1-aminomutase (Q0BHJ2; by sequence model)
- Burkholderia ambifaria (strain MC40-6): hemL, Glutamate-1-semialdehyde 2,1-aminomutase (B1YUJ7; by sequence model)
- Burkholderia cenocepacia (strain ATCC BAA-245 / DSM 16553 / LMG 16656 / NCTC 13227 / J2315 / CF5610) (Burkholderia cepacia (strain J2315)): hemL, Glutamate-1-semialdehyde 2,1-aminomutase (B4EBT3; by sequence model)
- Burkholderia cenocepacia (strain HI2424): hemL, Glutamate-1-semialdehyde 2,1-aminomutase (A0K5D7; by sequence model)
- Burkholderia lata (strain ATCC 17760 / DSM 23089 / LMG 22485 / NCIMB 9086 / R18194 / 383): hemL, Glutamate-1-semialdehyde 2,1-aminomutase (Q39IQ4; by sequence model)
- Burkholderia mallei (strain ATCC 23344): hemL, Glutamate-1-semialdehyde 2,1-aminomutase (Q62HV8; by sequence model)
- Burkholderia mallei (strain NCTC 10229): hemL, Glutamate-1-semialdehyde 2,1-aminomutase (A2S9D9; by sequence model)
- Burkholderia mallei (strain NCTC 10247): hemL, Glutamate-1-semialdehyde 2,1-aminomutase (A3MMQ8; by sequence model)
- Burkholderia mallei (strain SAVP1): hemL, Glutamate-1-semialdehyde 2,1-aminomutase (A1V1L0; by sequence model)
- Burkholderia multivorans (strain ATCC 17616 / 249): hemL, Glutamate-1-semialdehyde 2,1-aminomutase (A9AEU0; by sequence model)
- Burkholderia orbicola (strain AU 1054): hemL, Glutamate-1-semialdehyde 2,1-aminomutase (Q1BYB1; by sequence model)
- Burkholderia orbicola (strain MC0-3): hemL, Glutamate-1-semialdehyde 2,1-aminomutase (B1JX81; by sequence model)
- Burkholderia pseudomallei (strain 1106a): hemL, Glutamate-1-semialdehyde 2,1-aminomutase (A3NY82; by sequence model)
- Burkholderia pseudomallei (strain 1710b): hemL, Glutamate-1-semialdehyde 2,1-aminomutase (Q3JPN1; by sequence model)
- Burkholderia pseudomallei (strain 668): hemL, Glutamate-1-semialdehyde 2,1-aminomutase (A3NCF3; by sequence model)
- Burkholderia pseudomallei (strain K96243): hemL, Glutamate-1-semialdehyde 2,1-aminomutase (Q63RP8; by sequence model)
- Burkholderia thailandensis (strain ATCC 700388 / DSM 13276 / CCUG 48851 / CIP 106301 / E264): hemL, Glutamate-1-semialdehyde 2,1-aminomutase (Q2SYB2; by sequence model)
- Burkholderia vietnamiensis (strain G4 / LMG 22486) (Burkholderia cepacia (strain R1808)): hemL, Glutamate-1-semialdehyde 2,1-aminomutase (A4JC86; by sequence model)
- Caldicellulosiruptor bescii (strain ATCC BAA-1888 / DSM 6725 / KCTC 15123 / Z-1320) (Anaerocellum thermophilum): hemL, Glutamate-1-semialdehyde 2,1-aminomutase (B9MRJ7; by sequence model)
- Caldicellulosiruptor saccharolyticus (strain ATCC 43494 / DSM 8903 / Tp8T 6331): hemL, Glutamate-1-semialdehyde 2,1-aminomutase (A4XK09; by sequence model)
- Caldivirga maquilingensis (strain ATCC 700844 / DSM 13496 / JCM 10307 / IC-167): hemL, Glutamate-1-semialdehyde 2,1-aminomutase (A8M919; by sequence model)
- Campylobacter concisus (strain 13826): hemL, Glutamate-1-semialdehyde 2,1-aminomutase (A7ZCH5; by sequence model)
- Campylobacter curvus (strain 525.92): hemL, Glutamate-1-semialdehyde 2,1-aminomutase (A7GXK4; by sequence model)
- Campylobacter fetus subsp. fetus (strain 82-40): hemL, Glutamate-1-semialdehyde 2,1-aminomutase (A0RQ51; by sequence model)
- Campylobacter hominis (strain ATCC BAA-381 / DSM 21671 / CCUG 45161 / LMG 19568 / NCTC 13146 / CH001A): hemL, Glutamate-1-semialdehyde 2,1-aminomutase (A7I252; by sequence model)
- Campylobacter jejuni (strain RM1221): hemL, Glutamate-1-semialdehyde 2,1-aminomutase (Q5HUU3; by sequence model)
- Campylobacter jejuni subsp. doylei (strain ATCC BAA-1458 / RM4099 / 269.97): hemL, Glutamate-1-semialdehyde 2,1-aminomutase (A7H3N1; by sequence model)
- Campylobacter jejuni subsp. jejuni serotype O:2 (strain ATCC 700819 / NCTC 11168): hemL, Glutamate-1-semialdehyde 2,1-aminomutase (Q9PP70; by sequence model)
- Campylobacter jejuni subsp. jejuni serotype O:23/36 (strain 81-176): hemL, Glutamate-1-semialdehyde 2,1-aminomutase (A1VZJ6; by sequence model)
- Campylobacter jejuni subsp. jejuni serotype O:6 (strain 81116 / NCTC 11828): hemL, Glutamate-1-semialdehyde 2,1-aminomutase (A8FLR2; by sequence model)
- Campylobacter lari (strain RM2100 / D67 / ATCC BAA-1060): hemL, Glutamate-1-semialdehyde 2,1-aminomutase (B9KFS8; by sequence model)
- Carboxydothermus hydrogenoformans (strain ATCC BAA-161 / DSM 6008 / Z-2901): hemL, Glutamate-1-semialdehyde 2,1-aminomutase (Q3ACS9; by sequence model)
- Cellvibrio japonicus (strain Ueda107) (Pseudomonas fluorescens subsp. cellulosa): hemL, Glutamate-1-semialdehyde 2,1-aminomutase (B3PL68; by sequence model)
- Cenarchaeum symbiosum (strain A): hemL1, Glutamate-1-semialdehyde 2,1-aminomutase 1 (A0RXB3; by sequence model); hemL2, Glutamate-1-semialdehyde 2,1-aminomutase 2 (O74038)
- Chlamydia abortus (strain DSM 27085 / S26/3) (Chlamydophila abortus): hemL, Glutamate-1-semialdehyde 2,1-aminomutase (Q5L5P0; by sequence model)
- Chlamydia caviae (strain ATCC VR-813 / DSM 19441 / 03DC25 / GPIC) (Chlamydophila caviae): hemL, Glutamate-1-semialdehyde 2,1-aminomutase (Q822Q0; by sequence model)
- Chlamydia felis (strain Fe/C-56) (Chlamydophila felis): hemL, Glutamate-1-semialdehyde 2,1-aminomutase (Q254Z2; by sequence model)
- Chlamydia muridarum (strain MoPn / Nigg): hemL, Glutamate-1-semialdehyde 2,1-aminomutase (Q9PKI3; by sequence model)
- Chlamydia pneumoniae (Chlamydophila pneumoniae): hemL, Glutamate-1-semialdehyde 2,1-aminomutase (Q9JRW9; by sequence model)
- Chlamydia trachomatis serovar A (strain ATCC VR-571B / DSM 19440 / HAR-13): hemL, Glutamate-1-semialdehyde 2,1-aminomutase (Q3KMF2; by sequence model)
- Chlamydia trachomatis serovar D (strain ATCC VR-885 / DSM 19411 / UW-3/Cx): hemL, Glutamate-1-semialdehyde 2,1-aminomutase (O84212; by sequence model)
- Chlamydia trachomatis serovar L2 (strain ATCC VR-902B / DSM 19102 / 434/Bu): hemL, Glutamate-1-semialdehyde 2,1-aminomutase (B0B9W0; by sequence model)
- Chlamydia trachomatis serovar L2b (strain UCH-1/proctitis): hemL, Glutamate-1-semialdehyde 2,1-aminomutase (B0BBJ0; by sequence model)
- Chlamydomonas reinhardtii (Chlamydomonas smithii): GSA, Glutamate-1-semialdehyde 2,1-aminomutase, chloroplastic (Q39566)
- Chlorobaculum parvum (strain DSM 263 / NCIMB 8327) (Chlorobium vibrioforme subsp. thiosulfatophilum): hemL, Glutamate-1-semialdehyde 2,1-aminomutase (B3QRD2; by sequence model)
- Chlorobaculum tepidum (strain ATCC 49652 / DSM 12025 / NBRC 103806 / TLS) (Chlorobium tepidum): hemL, Glutamate-1-semialdehyde 2,1-aminomutase (Q8KAQ7; by sequence model)
- Chlorobium chlorochromatii (strain CaD3): hemL, Glutamate-1-semialdehyde 2,1-aminomutase (Q3AP59; by sequence model)
- Chlorobium limicola (strain DSM 245 / NBRC 103803 / 6330): hemL, Glutamate-1-semialdehyde 2,1-aminomutase (B3EI07; by sequence model)
- Chlorobium luteolum (strain DSM 273 / BCRC 81028 / 2530) (Pelodictyon luteolum): hemL, Glutamate-1-semialdehyde 2,1-aminomutase (Q3B1A1; by sequence model)
- Chlorobium phaeobacteroides (strain BS1): hemL, Glutamate-1-semialdehyde 2,1-aminomutase (B3EKJ7; by sequence model)
- Chlorobium phaeobacteroides (strain DSM 266 / SMG 266 / 2430): hemL, Glutamate-1-semialdehyde 2,1-aminomutase (A1BJG8; by sequence model)
- Chlorobium phaeovibrioides (strain DSM 265 / 1930) (Prosthecochloris vibrioformis (strain DSM 265)): hemL, Glutamate-1-semialdehyde 2,1-aminomutase (A4SGT2; by sequence model)
- Chloroflexus aggregans (strain MD-66 / DSM 9485): hemL, Glutamate-1-semialdehyde 2,1-aminomutase (B8G822; by sequence model)
- Chloroflexus aurantiacus (strain ATCC 29364 / DSM 637 / Y-400-fl): hemL, Glutamate-1-semialdehyde 2,1-aminomutase (B9LKS0; by sequence model)
- Chloroflexus aurantiacus (strain ATCC 29366 / DSM 635 / J-10-fl): hemL, Glutamate-1-semialdehyde 2,1-aminomutase (A9WIS7; by sequence model)
- Chloroherpeton thalassium (strain ATCC 35110 / GB-78): hemL, Glutamate-1-semialdehyde 2,1-aminomutase (B3QSA6; by sequence model)
- Christiangramia forsetii (strain DSM 17595 / CGMCC 1.15422 / KT0803) (Gramella forsetii): hemL, Glutamate-1-semialdehyde 2,1-aminomutase (A0LXY3; by sequence model)
- Chromobacterium violaceum (strain ATCC 12472 / DSM 30191 / JCM 1249 / CCUG 213 / NBRC 12614 / NCIMB 9131 / NCTC 9757 / MK): hemL, Glutamate-1-semialdehyde 2,1-aminomutase (Q7P1Z5; by sequence model)
- Chromohalobacter israelensis (strain ATCC BAA-138 / DSM 3043 / CIP 106854 / NCIMB 13768 / 1H11) (Chromohalobacter salexigens): hemL, Glutamate-1-semialdehyde 2,1-aminomutase (Q1QSB0; by sequence model)
- Citrifermentans bemidjiense (strain ATCC BAA-1014 / DSM 16622 / JCM 12645 / Bem) (Geobacter bemidjiensis): hemL, Glutamate-1-semialdehyde 2,1-aminomutase (B5EFG4; by sequence model)
- Citrobacter koseri (strain ATCC BAA-895 / CDC 4225-83 / SGSC4696): hemL, Glutamate-1-semialdehyde 2,1-aminomutase (A8ALD5; by sequence model)
- Clavibacter michiganensis subsp. michiganensis (strain NCPPB 382): hemL, Glutamate-1-semialdehyde 2,1-aminomutase (A5CNI7; by sequence model)
- Clavibacter sepedonicus (Clavibacter michiganensis subsp. sepedonicus): hemL, Glutamate-1-semialdehyde 2,1-aminomutase (B0RBL3; by sequence model)
- Clostridium acetobutylicum (strain ATCC 824 / DSM 792 / JCM 1419 / IAM 19013 / LMG 5710 / NBRC 13948 / NRRL B-527 / VKM B-1787 / 2291 / W): hemL, Glutamate-1-semialdehyde 2,1-aminomutase (Q97MU2; by sequence model)
- Clostridium beijerinckii (strain ATCC 51743 / NCIMB 8052) (Clostridium acetobutylicum): hemL, Glutamate-1-semialdehyde 2,1-aminomutase (A6LSY8; by sequence model)
- Clostridium botulinum (strain Alaska E43 / Type E3): hemL, Glutamate-1-semialdehyde 2,1-aminomutase (B2UX41; by sequence model)
- Clostridium botulinum (strain Eklund 17B / Type B): hemL, Glutamate-1-semialdehyde 2,1-aminomutase (B2TPD4; by sequence model)
- Clostridium kluyveri (strain ATCC 8527 / DSM 555 / NBRC 12016 / NCIMB 10680 / K1): hemL, Glutamate-1-semialdehyde 2,1-aminomutase (A5N5Y1; by sequence model)
- Clostridium kluyveri (strain NBRC 12016): hemL, Glutamate-1-semialdehyde 2,1-aminomutase (B9DZG0; by sequence model)
- Clostridium novyi (strain NT): hemL, Glutamate-1-semialdehyde 2,1-aminomutase (A0Q2A8; by sequence model)
- Clostridium perfringens (strain 13 / Type A): hemL, Glutamate-1-semialdehyde 2,1-aminomutase (P0C2D9; by sequence model)
- Clostridium perfringens (strain ATCC 13124 / DSM 756 / JCM 1290 / NCIMB 6125 / NCTC 8237 / Type A): hemL, Glutamate-1-semialdehyde 2,1-aminomutase (Q0TQG7; by sequence model)
- Clostridium perfringens (strain SM101 / Type A): hemL, Glutamate-1-semialdehyde 2,1-aminomutase (Q0ST19; by sequence model)
- Clostridium tetani (strain Massachusetts / E88): hemL, Glutamate-1-semialdehyde 2,1-aminomutase (Q897K4; by sequence model)
- Colwellia psychrerythraea (strain 34H / ATCC BAA-681) (Vibrio psychroerythus): hemL, Glutamate-1-semialdehyde 2,1-aminomutase (Q47V96; by sequence model)
- Corynebacterium aurimucosum (strain ATCC 700975 / DSM 44827 / CIP 107346 / CN-1) (Corynebacterium nigricans): hemL, Glutamate-1-semialdehyde 2,1-aminomutase (C3PKI4; by sequence model)
- Corynebacterium diphtheriae (strain ATCC 700971 / NCTC 13129 / Biotype gravis): hemL, Glutamate-1-semialdehyde 2,1-aminomutase (Q6NJJ2; by sequence model)
- Corynebacterium efficiens (strain DSM 44549 / YS-314 / AJ 12310 / JCM 11189 / NBRC 100395): hemL, Glutamate-1-semialdehyde 2,1-aminomutase (Q8FSD4; by sequence model)
- Corynebacterium glutamicum (strain ATCC 13032 / DSM 20300 / JCM 1318 / BCRC 11384 / CCUG 27702 / LMG 3730 / NBRC 12168 / NCIMB 10025 / NRRL B-2784 / 534): hemL, Glutamate-1-semialdehyde 2,1-aminomutase (Q8NT73; by sequence model)
- Corynebacterium glutamicum (strain R): hemL, Glutamate-1-semialdehyde 2,1-aminomutase (A4QB78; by sequence model)
- Corynebacterium jeikeium (strain K411): hemL, Glutamate-1-semialdehyde 2,1-aminomutase (Q4JSY1; by sequence model)
- Corynebacterium urealyticum (strain ATCC 43042 / DSM 7109): hemL, Glutamate-1-semialdehyde 2,1-aminomutase (B1VEK3; by sequence model)
- Coxiella burnetii (strain CbuG_Q212) (Coxiella burnetii (strain Q212)): hemL, Glutamate-1-semialdehyde 2,1-aminomutase (B6J3H2; by sequence model)
- Coxiella burnetii (strain CbuK_Q154) (Coxiella burnetii (strain Q154)): hemL, Glutamate-1-semialdehyde 2,1-aminomutase (B6J495; by sequence model)
- Coxiella burnetii (strain Dugway 5J108-111): hemL, Glutamate-1-semialdehyde 2,1-aminomutase (A9KBA0; by sequence model)
- Coxiella burnetii (strain RSA 331 / Henzerling II): hemL, Glutamate-1-semialdehyde 2,1-aminomutase (A9NAX3; by sequence model)
- Coxiella burnetii (strain RSA 493 / Nine Mile phase I): hemL, Glutamate-1-semialdehyde 2,1-aminomutase (Q83AK3; by sequence model)
- Crocosphaera subtropica (strain ATCC 51142 / BH68) (Cyanothece sp. (strain ATCC 51142)): hemL, Glutamate-1-semialdehyde 2,1-aminomutase (B1X023; by sequence model)
- Cronobacter sakazakii (strain ATCC BAA-894) (Enterobacter sakazakii): hemL, Glutamate-1-semialdehyde 2,1-aminomutase (A7MGR5; by sequence model)
- Cupriavidus metallidurans (strain ATCC 43123 / DSM 2839 / NBRC 102507 / CH34) (Ralstonia metallidurans): hemL, Glutamate-1-semialdehyde 2,1-aminomutase (Q1LQM3; by sequence model)
- Cupriavidus necator (strain ATCC 17699 / DSM 428 / KCTC 22496 / NCIMB 10442 / H16 / Stanier 337) (Ralstonia eutropha): hemL, Glutamate-1-semialdehyde 2,1-aminomutase (Q0KDN9; by sequence model)
- Cupriavidus pinatubonensis (strain JMP 134 / LMG 1197) (Cupriavidus necator (strain JMP 134)): hemL, Glutamate-1-semialdehyde 2,1-aminomutase (Q46XZ7; by sequence model)
- Cupriavidus taiwanensis (strain DSM 17343 / BCRC 17206 / CCUG 44338 / CIP 107171 / LMG 19424 / R1) (Ralstonia taiwanensis (strain LMG 19424)): hemL, Glutamate-1-semialdehyde 2,1-aminomutase (B3R312; by sequence model)
- Cutibacterium acnes (strain DSM 16379 / KPA171202) (Propionibacterium acnes): hemL, Glutamate-1-semialdehyde 2,1-aminomutase (Q6AB08; by sequence model)
- Cyanothece sp. (strain PCC 7425 / ATCC 29141): hemL, Glutamate-1-semialdehyde 2,1-aminomutase (B8HYK1; by sequence model)
- Cytophaga hutchinsonii (strain ATCC 33406 / DSM 1761 / CIP 103989 / NBRC 15051 / NCIMB 9469 / D465): hemL, Glutamate-1-semialdehyde 2,1-aminomutase (Q11WK1; by sequence model)
- Dechloromonas aromatica (strain RCB): hemL, Glutamate-1-semialdehyde 2,1-aminomutase (Q478V1; by sequence model)
- Deinococcus deserti (strain DSM 17065 / CIP 109153 / LMG 22923 / VCD115): hemL, Glutamate-1-semialdehyde 2,1-aminomutase (C1CWI8; by sequence model)
- Deinococcus geothermalis (strain DSM 11300 / CIP 105573 / AG-3a): hemL, Glutamate-1-semialdehyde 2,1-aminomutase (Q1IWZ8; by sequence model)
- Deinococcus radiodurans (strain ATCC 13939 / DSM 20539 / JCM 16871 / CCUG 27074 / LMG 4051 / NBRC 15346 / NCIMB 9279 / VKM B-1422 / R1): hemL, Glutamate-1-semialdehyde 2,1-aminomutase (Q9RWW0; by sequence model)
- Delftia acidovorans (strain DSM 14801 / SPH-1): hemL, Glutamate-1-semialdehyde 2,1-aminomutase (A9BY74; by sequence model)
- Desulfatibacillum aliphaticivorans: hemL, Glutamate-1-semialdehyde 2,1-aminomutase (B8FBA1; by sequence model)
- Desulfitobacterium hafniense (strain DSM 10664 / DCB-2): hemL, Glutamate-1-semialdehyde 2,1-aminomutase (B8G2L6; by sequence model)
- Desulfitobacterium hafniense (strain Y51): hemL, Glutamate-1-semialdehyde 2,1-aminomutase (Q24VD4; by sequence model)
- Desulforamulus reducens (strain ATCC BAA-1160 / DSM 100696 / MI-1) (Desulfotomaculum reducens): hemL, Glutamate-1-semialdehyde 2,1-aminomutase (A4J6H0; by sequence model)
- Desulforapulum autotrophicum (strain ATCC 43914 / DSM 3382 / VKM B-1955 / HRM2) (Desulfobacterium autotrophicum): hemL, Glutamate-1-semialdehyde 2,1-aminomutase (C0QCR9; by sequence model)
- Desulforudis audaxviator (strain MP104C): hemL, Glutamate-1-semialdehyde 2,1-aminomutase (B1I4L1; by sequence model)
- Desulfosudis oleivorans (strain DSM 6200 / JCM 39069 / Hxd3) (Desulfococcus oleovorans): hemL, Glutamate-1-semialdehyde 2,1-aminomutase (A8ZZU9; by sequence model)
- Desulfotalea psychrophila (strain LSv54 / DSM 12343): hemL, Glutamate-1-semialdehyde 2,1-aminomutase (Q6AQ32; by sequence model)
- Desulfovibrio desulfuricans (strain ATCC 27774 / DSM 6949 / MB): hemL, Glutamate-1-semialdehyde 2,1-aminomutase (B8J3A3; by sequence model)
- Dichelobacter nodosus (strain VCS1703A): hemL, Glutamate-1-semialdehyde 2,1-aminomutase (A5EXX1; by sequence model)
- Ectopseudomonas mendocina (strain ymp) (Pseudomonas mendocina): hemL, Glutamate-1-semialdehyde 2,1-aminomutase (A4XYV6; by sequence model)
- Edwardsiella ictaluri (strain 93-146): hemL, Glutamate-1-semialdehyde 2,1-aminomutase (C5BAP9; by sequence model)
- Enterobacter sp. (strain 638): hemL, Glutamate-1-semialdehyde 2,1-aminomutase (A4W6Q1; by sequence model)
- Erwinia tasmaniensis (strain DSM 17950 / CFBP 7177 / CIP 109463 / NCPPB 4357 / Et1/99): hemL, Glutamate-1-semialdehyde 2,1-aminomutase (B2VE25; by sequence model)
- Escherichia coli (strain 55989 / EAEC): hemL, Glutamate-1-semialdehyde 2,1-aminomutase (B7LGL6; by sequence model)
- Escherichia coli (strain ATCC 8739 / DSM 1576 / NBRC 3972 / NCIMB 8545 / WDCM 00012 / Crooks): hemL, Glutamate-1-semialdehyde 2,1-aminomutase (B1IQI6; by sequence model)
- Escherichia coli (strain K12 / DH10B): hemL, Glutamate-1-semialdehyde 2,1-aminomutase (B1XD24; by sequence model)
- Escherichia coli (strain K12 / MC4100 / BW2952): hemL, Glutamate-1-semialdehyde 2,1-aminomutase (C4ZRP7; by sequence model)
- Escherichia coli (strain SE11): hemL, Glutamate-1-semialdehyde 2,1-aminomutase (B6HZD0; by sequence model)
- Escherichia coli (strain SMS-3-5 / SECEC): hemL, Glutamate-1-semialdehyde 2,1-aminomutase (B1LGV7; by sequence model)
- Escherichia coli (strain UTI89 / UPEC): hemL, Glutamate-1-semialdehyde 2,1-aminomutase (Q1RG34; by sequence model)
